Pathway figure: Perspective on the Therapeutic Applications of Algal Polysaccharides
Paper: Perspective on the Therapeutic Applications of Algal Polysaccharides. Sonal Nigam, et al. J Polym Environ. 2022;30(3):785-809. PMC8294233, F8

Caption: Anticancer activity of seaweed polysaccharide. 1: immunomodulation; 2: cytotoxicity; 3: cell cycle arrest; 4:NO dependent pathway; 5: mitochondrial disruption
